RMND5A
Organism: Homo sapiens

Complexes listed under this subunit:
HT_DM_Cluster268: CFAP410, MAEA, RMND5B, RMND5A [Compleat; PMID 22036573]
GID E3 ubiquitin ligase complex, RMND5A-RANBP10 variant: YPEL5, RANBP10, MAEA, ARMC8, GID4, WDR26, RMND5A, GID8, MKLN1 [ComplexPortal; PMID 14755292, 35682545, 33905682]